EC 2.5.1.58: protein farnesyltransferase (BRENDA) (part 3 of 11)
Reaction: farnesyl diphosphate + protein-cysteine = S-farnesyl protein + diphosphate

Mijimolle, N.; Velasco, J.; Dubus, P.; Guerra, C.; Weinbaum, C.A.; Casey, P.J.; Campuzano, V.; Barbacid, M. Protein farnesyltransferase in embryogenesis, adult homeostasis, and tumor development (2005), Cancer Cell, 7, 313-324.
Organisms: Mus musculus
Natural substrates and products: farnesyl diphosphate + protein-cysteine -> S-farnesyl protein + diphosphate (protein farnesylation is essential for early embryonic proliferation but dispensable for postnatal development and adult homeostasis. Ablation of FTase during tumor progression results in significant tumor reduction)
Source tissue: embryo (protein farnesylation is essential for early embryonic proliferation)

Maurer-Stroh, S.; Washietl, S.; Eisenhaber, F. Protein prenyltransferases (2003), Genome Biol., 4, 212.
Organisms: Homo sapiens
Natural substrates and products: farnesyl diphosphate + protein-cysteine -> S-farnesyl protein + diphosphate (the enzyme catalyzes posttranslational modification of proteins, the farnesyl moieties attached to the substrates are direcly involved in protein-protein interactions as well as in protein-membrane interactions)
Substrates and products: farnesyl diphosphate + protein-cysteine -> S-farnesyl protein + diphosphate (substrate motif: carboxy-terminal -Ca1a2X box)

Tobin, D.A.; Pickett, J.S.; Hartman, H.L.; Fierke, C.A.; Penner-Hahn, J.E. Structural characterization of the zinc site in protein farnesyltransferase (2003), J. Am. Chem. Soc., 125, 9962-9969.
Organisms: Rattus norvegicus
Protein: recombinant
Metals and ions: Zn2+ (there is no significant change in Zn-ligand distances when a substrate binds, demonstrating that the Zn remains four-coordinate. Structural characterization of the zinc site)

Pickett, J.S.; Bowers, K.E.; Fierke, C.A. Mutagenesis studies of protein farnesyltransferase implicate aspartate beta 352 as a magnesium ligand (2003), J. Biol. Chem., 278, 51243-51250.
Organisms: Rattus norvegicus
Metals and ions: Mg2+ (enhances activity several hundred-fold, with a Km(Mg2+) value of 4 mM. Mg2+ coordinates the side chain carboxylate of Asp-beta352 and that the role of magnesium in the reaction includes positioning the FPP prior to catalysis. Mg2+ may accelerate catalysis both by stabilizing developing negative charge in the transition state and by stabilizing the active site conformation prior to catalysis); Mn2+ (in wild type FTase, Mg2+ can be replaced by Mn2+ with a 2-fold lower KMn2+ 2 mM)
Variants: Dbeta352A (drastically alters the Mg2+-dependence of FTase catalysis without dramatically affecting the rate constant of farnesylation minus magnesium or the binding affinity of either substrate. The Km(Mg2+) increases 28-fold to 110 mM, and the farnesylation rate constant at saturating Mg2+ decreases 27-fold to 0.30 per s); Dbeta352K (drastically alters the Mg2+-dependence of FTase catalysis without dramatically affecting the rate constant of farnesylation minus magnesium or the binding affinity of either substrate. Mutation removes the magnesium activation of farnesylation catalyzed by FTase but does not significantly enhance the rate constant for farnesylation in the absence of Mg2+)

Kumagai, M.; Makioka, A.; Takeuchi, T.; Nozaki, T. Molecular cloning and characterization of a protein farnesyltransferase from the enteric protozoan parasite Entamoeba histolytica (2004), J. Biol. Chem., 279, 2316-2323.
Organisms: Entamoeba histolytica
Protein: EhFTbeta (Q76L89), Q76L90 (EhFTbeta (Q76L89): subunit Ftbeta; Q76L90: subunit Ftalpha)
Substrates and products: farnesyl diphosphate + human recombinant wild-type H-Ras-CVLS -> diphosphate + ?; farnesyl diphosphate + mutant H-Ras-CVLL -> diphosphate + ? (20fold less active than human recombinant wild-type H-Ras-CVLS)
Inhibitors (-): EDTA (10 mM)
Subunits: dimer (1 * 35600 + 1 * 42600, calculation from nucleotide sequence); dimer (1 * 38000 + 1 * 43000, SDS-PAGE)
Molecular weight: 35600 Da (1 * 35600 + 1 * 42600, calculation from nucleotide sequence); 38000 Da (1 * 38000 + 1 * 43000, SDS-PAGE); 42600 Da (1 * 35600 + 1 * 42600, calculation from nucleotide sequence); 43000 Da (1 * 38000 + 1 * 43000, SDS-PAGE); 80000 Da (gel filtration)
Cloning: recombinant alpha- and beta-subunits, coexpressed in Escherichia coli, form a heterodimer and show activity to transfer farnesyl using farnesylpyrophosphate as a donor to human H-Ras possessing a C-terminal CVLS, but not a mutant H-Ras possessing CVLL.
Names used: EhFT

Reid, T.S.; Terry, K.L.; Casey, P.J.; Beese, L.S. Crystallographic analysis of CaaX prenyltransferases complexed with substrates defines rules of protein substrate selectivity (2004), J. Mol. Biol., 343, 417-433.
Organisms: Homo sapiens
Crystal structure: FTase in ternary complexes with an FPP analog and peptides derived from the cognate substrates H-Ras (GCVLS) and Rap2a (DDPTA-SACNIQ), the cross-reactive substrate TC21 (KKSKTKCVIF), and the non-substrate Rap2b (TKCVIL). Structures of GGTase-I in ternary complexes with a GGPP analog (3'azaGGPP) and peptides derived from the cognate substrates Cdc42 splice isoform 2 (RRCVLL Ca1a2X motif) and the heterotrimeric G protein g2 subunit (FREKKFFCAIL), and the cross-reactive substrates RhoB (GCINCCKVL), K-Ras4B (KKKSKTKCVIM) and TC21
Names used: FTase

Courdavault, V.; Burlat, V.; St-Pierre, B.; Giglioli-Guivarc'h, N. Characterisation of CaaX-prenyltransferases in Catharanthus roseus: relationships with the expression of genes involved in the early stages of monoterpenoid biosynthetic pathway (2005), Plant Sci., 168, 1097-1107.
Organisms: Catharanthus roseus
Protein: FTA/GGT_IA (Q6EZ49), FTB (Q6J6P6) (FTA/GGT_IA (Q6EZ49): alpha-subunit Crfta/ggt_Ia, common subunit of EC 2.5.1.58 and EC 2.5.1.59; FTB (Q6J6P6): beta-subunit Crftb)
Source tissue: flower bud (Crftb is expressed in ovules); guard cell (Crftb); leaf (Crftb); phloem (Crftb transcripts are localised next to the xylem in the external (abaxial) conducting phloem region. Crdxs is expressed in internal (adaxial) phloem parenchyma cells that are located above the internal (adaxial) conducting phloem on the opposite side of the xylem)
Cloning: expression in Escherichia coli
Names used: PFT

Hartman, H.L.; Hicks, K.A.; Fierke, C.A. Peptide specificity of protein prenyltransferases is determined mainly by reactivity rather than binding affinity (2005), Biochemistry, 44, 15314-15324.
Organisms: Rattus norvegicus
Substrates and products: farnesyl diphosphate + protein-cysteine -> diphosphate + S-farnesyl protein; TKCVIA + farnesyl diphosphate -> TK-(S-farnesyl)CVIA + diphosphate; TKCVIC + farnesyl diphosphate -> diphosphate + ?; TKCVID + farnesyl diphosphate -> TK-(S-farnesyl)CVID + diphosphate; TKCVIF + farnesyl diphosphate -> TK-(S-farnesyl)CVIF + diphosphate; TKCVII + farnesyl diphosphate -> TK-(S-farnesyl)CVII + diphosphate; TKCVIL + farnesyl diphosphate -> TK-(S-farnesyl)CVIL + diphosphate; TKCVIM + farnesyl diphosphate -> TK-(S-farnesyl)CVIM + diphosphate; TKCVIN + farnesyl diphosphate -> TK-(S-farnesyl)CVIN + diphosphate; TKCVIQ + farnesyl diphosphate -> TK-(S-farnesyl)CVIQ + diphosphate; TKCVIR + farnesyl diphosphate -> TK-(S-farnesyl)CVIR + diphosphate; TKCVIS + farnesyl diphosphate -> TK-(S-farnesyl)CVIS + diphosphate; TKCVIT + farnesyl diphosphate -> TK-(S-farnesyl)CVIT + diphosphate; TKCVIV + farnesyl diphosphate -> TK-(S-farnesyl)CVIV + diphosphate; TKCVIY + farnesyl diphosphate -> TK-(S-farnesyl)CVIY + diphosphate
kcat: 0.0005 s-1 for TKCVID; 0.001 s-1 for TKCVII; 0.001 s-1 for TKCVIL; 0.001 s-1 for TKCVIR; 0.0017 s-1 for TKCVIY; 0.0021 s-1 for TKCVIV; 0.0082 s-1 for TKCVIF; 0.013 s-1 for TKCVIN; 0.017 s-1 for TKCVIT; 0.041 s-1 for TKCVIM; 0.046 s-1 for TKCVIA (in 50 mM N2-hydroxyethylpiperazine-N-2-hydroxypropanesulfonic acid-NaOH, pH 7.8, 5 mM MgCl2, and 2 mM tris(2-carboxyethyl)phosphine hydrochloride); 0.161 s-1 for TKCVIQ; 0.21 s-1 for TKCVIS; 0.31 s-1 for TKCVIC
Cloning: expressed in Escherichia coli BL21(DE3) FPT/pET23a cells
Names used: FTase; protein prenyltransferase

Ryckebusch, A.; Gilleron, P.; Millet, R.; Houssin, R.; Lemoine, A.; Pommery, N.; Grellier, P.; Sergheraert, C.; Henichart, J.P. Novel N-(4-piperidinyl)benzamide antimalarials with mammalian protein farnesyltransferase inhibitory activity (2005), Chem. Pharm. Bull., 53, 1324-1326.
Organisms: Rattus norvegicus
Substrates and products: farnesyl diphosphate + protein-cysteine -> diphosphate + S-farnesyl protein
Metals and ions: Zn (dependent)
Inhibitors (-): methyl N-(1-cysteinylpiperidin-4-yl)-N-(phenylcarbonyl)-L-methioninate (IC50: 22.8 nM); methyl N-(1-[[1-(4-cyanobenzyl)-1H-imidazol-4-yl]methyl]piperidin-4-yl)-N-(phenylcarbonyl)-L-isoleucinate (IC50: 32.7 nM); methyl N-(1-[[1-(4-cyanobenzyl)-1H-imidazol-4-yl]methyl]piperidin-4-yl)-N-(phenylcarbonyl)-L-methioninate (IC50: 4.6 nM); methyl N-(1-[[1-(4-cyanobenzyl)-1H-imidazol-4-yl]methyl]piperidin-4-yl)-N-(phenylcarbonyl)-L-phenylalaninate (IC50: 22 nM); methyl N-(phenylcarbonyl)-N-{1-([1-[4-(trifluoromethyl)benzyl]-1H-imidazol-4-yl]methyl)piperidin-4-yl}-L-methioninate (IC50: 43.9 nM); methyl N-benzyl-N-(1-[[1-(4-cyanobenzyl)-1H-imidazol-4-yl]methyl]piperidin-4-yl)-L-methioninate (IC50: 2.35 nM); methyl N-[1-[(1-benzyl-1H-imidazol-4-yl)methyl]piperidin-4-yl]-N-(phenylcarbonyl)-L-methioninate (IC50: 397 nM)
IC50: 0.00000235 mM for methyl N-benzyl-N-(1-[[1-(4-cyanobenzyl)-1H-imidazol-4-yl]methyl]piperidin-4-yl)-L-methioninate (IC50: 2.35 nM); 0.0000046 mM for methyl N-(1-[[1-(4-cyanobenzyl)-1H-imidazol-4-yl]methyl]piperidin-4-yl)-N-(phenylcarbonyl)-L-methioninate (IC50: 4.6 nM); 0.000022 mM for methyl N-(1-[[1-(4-cyanobenzyl)-1H-imidazol-4-yl]methyl]piperidin-4-yl)-N-(phenylcarbonyl)-L-phenylalaninate (IC50: 22 nM); 0.0000228 mM for methyl N-(1-cysteinylpiperidin-4-yl)-N-(phenylcarbonyl)-L-methioninate (IC50: 22.8 nM); 0.0000327 mM for methyl N-(1-[[1-(4-cyanobenzyl)-1H-imidazol-4-yl]methyl]piperidin-4-yl)-N-(phenylcarbonyl)-L-isoleucinate (IC50: 32.7 nM); 0.0000439 mM for methyl N-(phenylcarbonyl)-N-{1-([1-[4-(trifluoromethyl)benzyl]-1H-imidazol-4-yl]methyl)piperidin-4-yl}-L-methioninate (IC50: 43.9 nM); 0.000397 mM for methyl N-[1-[(1-benzyl-1H-imidazol-4-yl)methyl]piperidin-4-yl]-N-(phenylcarbonyl)-L-methioninate (IC50: 397 nM)
Names used: FTase; PFT; prenyl transferase

Duckworth, B.P.; Zhang, Z.; Hosokawa, A.; Distefano, M.D. Selective labeling of proteins by using protein farnesyltransferase (2007), ChemBioChem, 8, 98-105.
Organisms: Saccharomyces cerevisiae
Natural substrates and products: farnesyl diphosphate + protein-cysteine -> diphosphate + S-farnesyl protein
Substrates and products: geranyl alkyne diphosphate + N-dansyl-GCVIA => N-dansyl-G-(alkyne geranyl)CVIA + diphosphate
Metals and ions: Mg2+ (10 mM, required); Zn2+ (0.01 mM, required)
KM: 0.00042 mM for farnesyl diphosphate (in 50 mM Tris-HCl (pH 7.0) containing 10 mM MgCl2, 0.01 mM ZnCl2, and 20 nM enzyme, at 30°C); 0.006 mM for N-dansyl-GCVIA (in 50 mM Tris-HCl (pH 7.0) containing 10 mM MgCl2, 0.01 mM ZnCl2, 20 nM enzyme, and 5 mM DTT, at 30°C)
Names used: PFTase

Eastman, R.T.; White, J.; Hucke, O.; Bauer, K.; Yokoyama, K.; Nallan, L.; Chakrabarti, D.; Verlinde, C.L.; Gelb, M.H.; Rathod, P.K.; Van Voorhis, W.C. Resistance to a protein farnesyltransferase inhibitor in Plasmodium falciparum (2005), J. Biol. Chem., 280, 13554-13559.
Organisms: Plasmodium falciparum
Substrates and products: farnesyl diphosphate + protein-cysteine -> diphosphate + S-farnesyl protein
Inhibitors (-): BMS-388891
Ki: 0.00000022 mM for BMS-388891 (wild type enzyme); 0.0000012 mM for BMS-388891 (mutant enzyme Y837C)
KM: 0.00032 mM for farnesyl diphosphate (mutant enzyme Y837C); 0.00064 mM for farnesyl diphosphate (wild type enzyme)
Variants: Y837C (the mutant is resistant to the PFT inhibitor BMS-388891)
Names used: PFT

Henriksen, B.S.; Zahn, T.J.; Evanseck, J.D.; Firestine, S.M.; Gibbs, R.A. Computational and conformational evaluation of FTase alternative substrates: insight into a novel enzyme binding pocket (2005), J. Chem. Inf. Model., 45, 1047-1052.
Organisms: Homo sapiens
Substrates and products: (2Z)-geranylgeranyl diphosphate + protein cysteine -> diphosphate + S-(2Z)-geranylgeranylcysteinyl protein; farnesyl diphosphate + protein-cysteine -> diphosphate + S-farnesyl protein
Names used: FTase

Guida, W.C.; Hamilton, A.D.; Crotty, J.W.; Sebti, S.M. Protein farnesyltransferase: flexible docking studies on inhibitors using computational modeling (2006), J. Comput. Aided Mol. Des., 19, 871-885.
Organisms: Rattus norvegicus
Metals and ions: Zn2+ (FTase is a zinc metalloenzyme with a Zn2+ ion ligated to a histidine, cysteine and aspartate)
Inhibitors (-): CVFM; CVIM; DPI-1; FTI-2148; FTI-276; L-739,750; R-115777
Names used: FTase

Lane, K.T.; Beese, L.S. Thematic review series: lipid posttranslational modifications. Structural biology of protein farnesyltransferase and geranylgeranyltransferase type I (2006), J. Lipid Res., 47, 681-699.
Organisms: Homo sapiens
Substrates and products: farnesyl diphosphate + protein-cysteine => diphosphate + S-farnesyl protein
Metals and ions: Mg2+ (required, stabilizes the developing negative charge on the diphosphate as the bond breaks between the a-phosphate and the C1 atom of the farnesyl group); Zn2+ (contains one Zn2+ ion per dimer, required for catalysis and peptide binding)
Inhibitors (-): ABT-839; BMS-214662; L-778,123; R115777; SCH66336
Subunits: heterodimer (1 * 48000 + 1 * 46000)
Molecular weight: 46000 Da (1 * 48000 + 1 * 46000); 48000 Da (1 * 48000 + 1 * 46000)
Names used: FTase

Clark, M.K.; Scott, S.A.; Wojtkowiak, J.; Chirco, R.; Mathieu, P.; Reiners, J.J.; Mattingly, R.R.; Borch, R.F.; Gibbs, R.A. Synthesis, biochemical, and cellular evaluation of farnesyl monophosphate prodrugs as farnesyltransferase inhibitors (2007), J. Med. Chem., 50, 3274-3282.
Organisms: Homo sapiens
Substrates and products: farnesyl diphosphate + protein-cysteine -> diphosphate + S-farnesyl protein
Inhibitors (-): (2Z,6E)-3-(3-methylbut-2-enyl)-7,11-dimethyldodeca-2,6,10-triene monophosphate (IC50: 16 nM); (2Z,6E)-3-allyl-7,11-dimethyldodeca-2,6,10-trien-1-yl 5-nitrofurfuryl N-methyl-N-(4-chlorobutyl)phosphoramidate; (2Z,6E)-3-allyl-7,11-dimethyldodeca-2,6,10-triene monophosphate; (2Z,6E)-3-tert-butyl-7,11-dimethyldodeca-2,6,10-trien-1-yl 5-nitrofurfuryl N-methyl-N-(4-chlorobutyl)phosphoramidate; (2Z,6E)-3-tert-butyl-7,11-dimethyldodeca-2,6,10-triene monophosphate (IC50: 13 nM); (2Z,6E,10E)-3-(3-methyl-1-but-2-enyl)-7,11-dimethyldodeca-2,6,10-trien-1-yl 5-nitrofurfuryl N-methyl-N-(4-chlorobutyl)phosphoramidate; 3-allylfarnesol (potent inhibitor); 3-allylfarnesyl diphosphate (IC50: 189 nM); 3-tert-butylfarnesyl diphosphate (IC50: 31 nM); R-115777; SCH66336
IC50: 0.000013 mM for (2Z,6E)-3-tert-butyl-7,11-dimethyldodeca-2,6,10-triene monophosphate (IC50: 13 nM); 0.000016 mM for (2Z,6E)-3-(3-methylbut-2-enyl)-7,11-dimethyldodeca-2,6,10-triene monophosphate (IC50: 16 nM); 0.000031 mM for 3-tert-butylfarnesyl diphosphate (IC50: 31 nM); 0.000189 mM for 3-allylfarnesyl diphosphate (IC50: 189 nM)
Source tissue: Schwann cell line; STS-26T cell
Names used: FTase

Eastman, R.T.; White, J.; Hucke, O.; Yokoyama, K.; Verlinde, C.L.; Hast, M.A.; Beese, L.S.; Gelb, M.H.; Rathod, P.K.; Van Voorhis, W.C. Resistance mutations at the lipid substrate binding site of Plasmodium falciparum protein farnesyltransferase (2007), Mol. Biochem. Parasitol., 152, 66-71.
Organisms: Plasmodium falciparum
Substrates and products: farnesyl diphosphate + protein-cysteine -> diphosphate + S-farnesyl protein; YRASNRSCAIM + farnesyl diphosphate -> YRASNRS-(S-farnesyl)CAIM + diphosphate
Inhibitors (-): BMS-339941; BMS-388891
Ki: 0.00000022 mM for BMS-388891 (wild type enzyme); 0.0000009 mM for BMS-339941 (wild type enzyme); 0.0000012 mM for BMS-388891 (mutant enzyme Y837C); 0.0000028 mM for BMS-339941 (mutant enzyme Y837C); 0.0000112 mM for BMS-388891 (mutant enzyme G612A); 0.00003008 mM for BMS-339941 (mutant enzyme G612A)
KM: 0.00002383 mM for farnesyl diphosphate (wild type enzyme); 0.0001275 mM for farnesyl diphosphate (mutant enzyme Y837C); 0.0002479 mM for farnesyl diphosphate (mutant enzyme G612A); 0.00032 mM for YRASNRSCAIM (mutant enzyme Y837C); 0.00064 mM for YRASNRSCAIM (wild type enzyme); 0.00303 mM for YRASNRSCAIM (mutant enzyme G612A)
Variants: G612A (decreased activity, mutant is resistant to the PFT inhibitors BMS-388891 and BMS-339941); Y837C (decreased activity, mutant is resistant to the PFT inhibitors BMS-388891 and BMS-339941)
Purification: ammonium sulfate fractionation and Q Sepharose chromatography
Names used: PFT

Ohkanda, J.; Strickland, C.L.; Blaskovich, M.A.; Carrico, D.; Lockman, J.W.; Vogt, A.; Bucher, C.J.; Sun, J.; Qian, Y.; Knowles, D.; Pusateri, E.E.; Sebti, S.M.; Hamilton, A.D. Structure-based design of imidazole-containing peptidomimetic inhibitors of protein farnesyltransferase (2006), Org. Biomol. Chem., 4, 482-492.
Organisms: Mus musculus
Substrates and products: farnesyl diphosphate + protein-cysteine -> diphosphate + S-farnesyl protein
Inhibitors (-): 4-[N, N -bis((1H-imidazol-4-yl)methyl)aminomethyl]-2-(1-(o-tolyl))benzoylmethionine trifluoroacetate (IC50: 1.7 nM); 4-[N-(1-H-imidazol-4-yl)methylamino]-2-(2-methoxyphenyl)-benzoylmethionine (IC50: 9.5 nM); 4-[N-(1-H-imidazol-4-yl)methylamino]-2-(2-methylphenyl)-benzoylmethionine (IC50: 2.8 nM); 4-[N-(1H-imidazol-4-yl)methylamino]-2-phenylbenzoylmethionine (IC50: 28 nM); FTI-2148 (IC50: 0.86 nM)
IC50: 0.00000086 mM for FTI-2148 (IC50: 0.86 nM); 0.0000017 mM for 4-[N, N -bis((1H-imidazol-4-yl)methyl)aminomethyl]-2-(1-(o-tolyl))benzoylmethionine trifluoroacetate (IC50: 1.7 nM); 0.0000028 mM for 4-[N-(1-H-imidazol-4-yl)methylamino]-2-(2-methylphenyl)-benzoylmethionine (IC50: 2.8 nM); 0.0000095 mM for 4-[N-(1-H-imidazol-4-yl)methylamino]-2-(2-methoxyphenyl)-benzoylmethionine (IC50: 9.5 nM); 0.000028 mM for 4-[N-(1H-imidazol-4-yl)methylamino]-2-phenylbenzoylmethionine (IC50: 28 nM)
Names used: PFTase

Courdavault, V.; Thiersault, M.; Courtois, M.; Gantet, P.; Oudin, A.; Doireau, P.; St-Pierre, B.; Giglioli-Guivarch, N. CaaX-prenyltransferases are essential for expression of genes involved in the early stages of monoterpenoid biosynthetic pathway in Catharanthus roseus cells (2005), Plant Mol. Biol., 57, 855-870.
Organisms: Catharanthus roseus
Protein: FTA/GGT_IA (Q6EZ49) (Madagascar periwinkle)
Substrates and products: farnesyl diphosphate + protein-cysteine -> diphosphate + S-farnesyl protein
Inhibitors (-): chaetomellic acid A (competitive inhibitor); manumycin A (specific PFT inhibitor)
Source tissue: C20D cell
Names used: PFT

Zeng, Q.; Wang, X.; Running, M.P. Dual lipid modification of Arabidopsis Ggamma-subunits is required for efficient plasma membrane targeting (2007), Plant Physiol., 143, 1119-1131.
Organisms: Arabidopsis thaliana
Cloning: expressed in Saccharomyces cerevisiae
Purification: EZviewRed ANTI-FLAG M2 affinity gel filtration
Names used: PFT

Sousa, S.F.; Fernandes, P.A.; Ramos, M.J. Effective tailor-made force field parameterization of the several Zn coordination environments in the puzzling FTase enzyme: opening the door to the full understanding of its elusive catalytic mechanism (2007), Theoret. Chem. Accounts, 117, 171-181.
Organisms: Rattus norvegicus
Substrates and products: farnesyl diphosphate + protein-cysteine -> diphosphate + S-farnesyl protein
Metals and ions: Zn2+
Names used: FTase

Cui, G.; Merz, K.M. Computational studies of the farnesyltransferase ternary complex part II: the conformational activation of farnesyldiphosphate (2007), Biochemistry, 46, 12375-12381.
Organisms: Homo sapiens
Substrates and products: farnesyl diphosphate + Ras-Cys-Val-Ile-Met -> diphosphate + Ras-S-farnesyl-Cys-Val-Ile-Met; farnesyl diphosphate + Ras-Cys-Val-Leu-Met -> diphosphate + Ras-S-farnesyl-Cys-Val-Leu-Met; farnesyl triphosphate + [Ras]-Cys-Val-Ile-Met -> triphosphate + [Ras]-S-farnesyl-Cys-Val-Ile-Met
Metals and ions: Mg2+ (required); Zn2+ (zinc metalloenzyme)
Variants: Y300F (the mutation adversely affects the reaction rate constant by 500fold under optimal catalytic conditions)
Names used: farnesyltransferase ternary complex part II; FTase

Gilleron, P.; Wlodarczyk, N.; Houssin, R.; Farce, A.; Laconde, G.; Goossens, J.F.; Lemoine, A.; Pommery, N.; Henichart, J.P.; Millet, R. Design, synthesis and biological evaluation of substituted dioxodibenzothiazepines and dibenzocycloheptanes as farnesyltransferase inhibitors (2007), Bioorg. Med. Chem. Lett., 17, 5465-5471.
Organisms: Homo sapiens
Substrates and products: farnesyl diphosphate + protein-cysteine -> diphosphate + S-farnesyl protein
Inhibitors (-): 4-[(5-[[4-(10,11-dihydro-5H-dibenzo[a,d][7]annulen-5-yl)azepan-1-yl]methyl]-1H-imidazol-1-yl)methyl]benzonitrile; 4-[(5-[[4-(10,11-dihydro-5H-dibenzo[a,d][7]annulen-5-yl)piperidin-1-yl]methyl]-1H-imidazol-1-yl)methyl]benzonitrile; 4-[(5-[[4-(5-oxido-7-propyl-7,12-dihydrodibenzo[c,f][1,2,8]oxathiazocin-12-yl)azepan-1-yl]methyl]-1H-imidazol-1-yl)methyl]benzonitrile; 4-[(5-[[4-(7-butyl-5-oxido-7,12-dihydrodibenzo[c,f][1,2,8]oxathiazocin-12-yl)azepan-1-yl]methyl]-1H-imidazol-1-yl)methyl]benzonitrile; 4-[(5-[[4-(7-methyl-5-oxido-7,12-dihydrodibenzo[c,f][1,2,8]oxathiazocin-12-yl)azepan-1-yl]methyl]-1H-imidazol-1-yl)methyl]benzonitrile; 4-[(5-[[4-(7-methyl-5-oxido-7,12-dihydrodibenzo[c,f][1,2,8]oxathiazocin-12-yl)piperidin-1-yl]methyl]-1H-imidazol-1-yl)methyl]benzonitrile; 4-[[5-([4-[7-(3-morpholin-4-ylpropyl)-5-oxido-7,12-dihydrodibenzo[c,f][1,2,8]oxathiazocin-12-yl]azepan-1-yl]methyl)-1H-imidazol-1-yl]methyl]benzonitrile; methyl N-(1-[[1-(4-cyanobenzyl)-1H-imidazol-5-yl]methyl]piperidin-4-yl)-N-(phenylcarbonyl)-L-phenylalaninate; Na-[(3S)-3-([[1-(4-cyanobenzyl)-1H-imidazol-5-yl]methyl]amino)-4-phenylbutanoyl]-L-phenylalaninamide
IC50: 0.0000173 mM for 4-[[5-([4-[7-(3-morpholin-4-ylpropyl)-5-oxido-7,12-dihydrodibenzo[c,f][1,2,8]oxathiazocin-12-yl]azepan-1-yl]methyl)-1H-imidazol-1-yl]methyl]benzonitrile; 0.000022 mM for methyl N-(1-[[1-(4-cyanobenzyl)-1H-imidazol-5-yl]methyl]piperidin-4-yl)-N-(phenylcarbonyl)-L-phenylalaninate; 0.0000285 mM for Na-[(3S)-3-([[1-(4-cyanobenzyl)-1H-imidazol-5-yl]methyl]amino)-4-phenylbutanoyl]-L-phenylalaninamide; 0.000043 mM for 4-[(5-[[4-(7-butyl-5-oxido-7,12-dihydrodibenzo[c,f][1,2,8]oxathiazocin-12-yl)azepan-1-yl]methyl]-1H-imidazol-1-yl)methyl]benzonitrile; 0.0000448 mM for 4-[(5-[[4-(7-methyl-5-oxido-7,12-dihydrodibenzo[c,f][1,2,8]oxathiazocin-12-yl)azepan-1-yl]methyl]-1H-imidazol-1-yl)methyl]benzonitrile; 0.000045 mM for 4-[(5-[[4-(7-methyl-5-oxido-7,12-dihydrodibenzo[c,f][1,2,8]oxathiazocin-12-yl)piperidin-1-yl]methyl]-1H-imidazol-1-yl)methyl]benzonitrile; 0.0000465 mM for 4-[(5-[[4-(5-oxido-7-propyl-7,12-dihydrodibenzo[c,f][1,2,8]oxathiazocin-12-yl)azepan-1-yl]methyl]-1H-imidazol-1-yl)methyl]benzonitrile; 0.000285 mM for 4-[(5-[[4-(10,11-dihydro-5H-dibenzo[a,d][7]annulen-5-yl)azepan-1-yl]methyl]-1H-imidazol-1-yl)methyl]benzonitrile; 0.00031 mM for 4-[(5-[[4-(10,11-dihydro-5H-dibenzo[a,d][7]annulen-5-yl)piperidin-1-yl]methyl]-1H-imidazol-1-yl)methyl]benzonitrile
Names used: FTase

Bolchi, C.; Pallavicini, M.; Rusconi, C.; Diomede, L.; Ferri, N.; Corsini, A.; Fumagalli, L.; Pedretti, A.; Vistoli, G.; Valoti, E. Peptidomimetic inhibitors of farnesyltransferase with high in vitro activity and significant cellular potency (2007), Bioorg. Med. Chem. Lett., 17, 6192-6196.
Organisms: Homo sapiens
Substrates and products: farnesyl diphosphate + Ras protein -> diphosphate + S-farnesyl Ras protein
Inhibitors (-): N-([5-[(2R)-2,3-dihydro-1,4-benzodioxin-2-ylmethoxy]-2'-methoxybiphenyl-2-yl]carbonyl)-D-methionine; N-([5-[(2R)-2,3-dihydro-1,4-benzodioxin-2-ylmethoxy]-2'-methoxybiphenyl-2-yl]carbonyl)-L-methionine; N-([5-[(2R)-2,3-dihydro-1,4-benzodioxin-2-ylmethoxy]-2'-methylbiphenyl-2-yl]carbonyl)-D-methionine; N-([5-[(2R)-2,3-dihydro-1,4-benzodioxin-2-ylmethoxy]-2'-methylbiphenyl-2-yl]carbonyl)-L-methionine; N-([5-[(2S)-2,3-dihydro-1,4-benzodioxin-2-ylmethoxy]-2'-methoxybiphenyl-2-yl]carbonyl)-D-methionine; N-([5-[(2S)-2,3-dihydro-1,4-benzodioxin-2-ylmethoxy]-2'-methoxybiphenyl-2-yl]carbonyl)-L-methionine; N-([5-[(2S)-2,3-dihydro-1,4-benzodioxin-2-ylmethoxy]-2'-methylbiphenyl-2-yl]carbonyl)-D-methionine; N-([5-[(2S)-2,3-dihydro-1,4-benzodioxin-2-ylmethoxy]-2'-methylbiphenyl-2-yl]carbonyl)-L-methionine; N-[(5-[[(2R)-2,3-dihydro-1,4-benzodioxin-2-ylmethyl]carbamoyl]-2'-methoxybiphenyl-2-yl)carbonyl]-D-methionine; N-[(5-[[(2R)-2,3-dihydro-1,4-benzodioxin-2-ylmethyl]carbamoyl]-2'-methoxybiphenyl-2-yl)carbonyl]-L-methionine; N-[(5-[[(2R)-2,3-dihydro-1,4-benzodioxin-2-ylmethyl]carbamoyl]-2'-methylbiphenyl-2-yl)carbonyl]-D-methionine; N-[(5-[[(2R)-2,3-dihydro-1,4-benzodioxin-2-ylmethyl]carbamoyl]-2'-methylbiphenyl-2-yl)carbonyl]-L-methionine; N-[(5-[[(2S)-2,3-dihydro-1,4-benzodioxin-2-ylmethyl]carbamoyl]-2'-methoxybiphenyl-2-yl)carbonyl]-D-methionine; N-[(5-[[(2S)-2,3-dihydro-1,4-benzodioxin-2-ylmethyl]carbamoyl]-2'-methoxybiphenyl-2-yl)carbonyl]-L-methionine; N-[(5-[[(2S)-2,3-dihydro-1,4-benzodioxin-2-ylmethyl]carbamoyl]-2'-methylbiphenyl-2-yl)carbonyl]-D-methionine; N-[(5-[[(2S)-2,3-dihydro-1,4-benzodioxin-2-ylmethyl]carbamoyl]-2'-methylbiphenyl-2-yl)carbonyl]-L-methionine
IC50: 0.000045 mM for N-([5-[(2S)-2,3-dihydro-1,4-benzodioxin-2-ylmethoxy]-2'-methylbiphenyl-2-yl]carbonyl)-L-methionine; 0.00005 mM for N-([5-[(2S)-2,3-dihydro-1,4-benzodioxin-2-ylmethoxy]-2'-methylbiphenyl-2-yl]carbonyl)-D-methionine; 0.000053 mM for N-([5-[(2S)-2,3-dihydro-1,4-benzodioxin-2-ylmethoxy]-2'-methoxybiphenyl-2-yl]carbonyl)-D-methionine; 0.000053 mM for N-([5-[(2R)-2,3-dihydro-1,4-benzodioxin-2-ylmethoxy]-2'-methylbiphenyl-2-yl]carbonyl)-L-methionine; 0.000055 mM for N-([5-[(2S)-2,3-dihydro-1,4-benzodioxin-2-ylmethoxy]-2'-methoxybiphenyl-2-yl]carbonyl)-L-methionine; 0.000075 mM for N-([5-[(2R)-2,3-dihydro-1,4-benzodioxin-2-ylmethoxy]-2'-methylbiphenyl-2-yl]carbonyl)-D-methionine; 0.000112 mM for N-([5-[(2R)-2,3-dihydro-1,4-benzodioxin-2-ylmethoxy]-2'-methoxybiphenyl-2-yl]carbonyl)-L-methionine; 0.012 mM for N-[(5-[[(2S)-2,3-dihydro-1,4-benzodioxin-2-ylmethyl]carbamoyl]-2'-methylbiphenyl-2-yl)carbonyl]-D-methionine; 0.016 mM for N-[(5-[[(2S)-2,3-dihydro-1,4-benzodioxin-2-ylmethyl]carbamoyl]-2'-methylbiphenyl-2-yl)carbonyl]-L-methionine; 0.151 mM for N-[(5-[[(2S)-2,3-dihydro-1,4-benzodioxin-2-ylmethyl]carbamoyl]-2'-methoxybiphenyl-2-yl)carbonyl]-L-methionine; 0.302 mM for N-[(5-[[(2S)-2,3-dihydro-1,4-benzodioxin-2-ylmethyl]carbamoyl]-2'-methoxybiphenyl-2-yl)carbonyl]-D-methionine; 0.843 mM for N-[(5-[[(2R)-2,3-dihydro-1,4-benzodioxin-2-ylmethyl]carbamoyl]-2'-methoxybiphenyl-2-yl)carbonyl]-D-methionine
Names used: FTase; Ras protein farnesyltransferase

Olepu, S.; Suryadevara, P.K.; Rivas, K.; Yokoyama, K.; Verlinde, C.L.; Chakrabarti, D.; Van Voorhis, W.C.; Gelb, M.H. 2-Oxo-tetrahydro-1,8-naphthyridines as selective inhibitors of malarial protein farnesyltransferase and as anti-malarials (2008), Bioorg. Med. Chem. Lett., 18, 494-497.
Organisms: Plasmodium falciparum, Rattus norvegicus
Substrates and products: farnesyl diphosphate + protein-cysteine -> diphosphate + S-farnesyl protein [Rattus norvegicus, Plasmodium falciparum]
Inhibitors (-): methyl 4-[([6-cyano-1-[(1-methyl-1H-imidazol-5-yl)methyl]-2-oxo-1,2,3,4-tetrahydroquinolin-3-yl][(1-methyl-1H-imidazol-4-yl)sulfonyl]amino)methyl]piperidine-1-carboxylate (98% inhibition at 500 nM) [Plasmodium falciparum]; methyl 4-[([6-cyano-1-[(1-methyl-1H-imidazol-5-yl)methyl]-2-oxo-1,2,3,4-tetrahydroquinolin-3-yl][(1-methyl-1H-imidazol-4-yl)sulfonyl]amino)methyl]piperidine-1-carboxylate (85% inhibition at 0.005 mM) [Rattus norvegicus]; N-[6-bromo-1-[(1-methyl-1H-imidazol-5-yl)methyl]-2-oxo-1,2,3,4-tetrahydroquinolin-3-yl]-1-methyl-1H-imidazole-4-sulfonamide (74% inhibition at 500 nM) [Plasmodium falciparum]; N-[6-bromo-1-[(1-methyl-1H-imidazol-5-yl)methyl]-2-oxo-1,2,3,4-tetrahydroquinolin-3-yl]-1-methyl-1H-imidazole-4-sulfonamide (51% inhibition at 0.005 mM) [Rattus norvegicus]; N-[6-cyano-1-[(1-methyl-1H-imidazol-5-yl)methyl]-2-oxo-1,2,3,4-tetrahydroquinolin-3-yl]-1-methyl-1H-imidazole-4-sulfonamide (94% inhibition at 500 nM) [Plasmodium falciparum]; N-[6-cyano-1-[(1-methyl-1H-imidazol-5-yl)methyl]-2-oxo-1,2,3,4-tetrahydroquinolin-3-yl]-1-methyl-1H-imidazole-4-sulfonamide (39% inhibition at 0.005 mM) [Rattus norvegicus]; N-[6-cyano-1-[(1-methyl-1H-imidazol-5-yl)methyl]-2-oxo-1,2,3,4-tetrahydroquinolin-3-yl]-1-methyl-N-[4-(methylsulfonyl)benzyl]-1H-imidazole-4-sulfonamide (99% inhibition at 500 nM) [Plasmodium falciparum]; N-[6-cyano-1-[(1-methyl-1H-imidazol-5-yl)methyl]-2-oxo-1,2,3,4-tetrahydroquinolin-3-yl]-1-methyl-N-[4-(methylsulfonyl)benzyl]-1H-imidazole-4-sulfonamide (47% inhibition at 0.005 mM) [Rattus norvegicus]; N-[6-cyano-1-[(1-methyl-1H-imidazol-5-yl)methyl]-2-oxo-1,2,3,4-tetrahydroquinolin-3-yl]-N-[4-(methylsulfonyl)benzyl]pyridine-2-sulfonamide (91% inhibition at 500 nM) [Plasmodium falciparum]
Names used: PFT [Rattus norvegicus, Plasmodium falciparum]

Braun, T.; Fenaux, P. Farnesyltransferase inhibitors and their potential role in therapy for myelodysplastic syndromes and acute myeloid leukaemia (2008), Br. J. Haematol., 141, 576-586.
Organisms: Homo sapiens
Substrates and products: farnesyl diphosphate + Ras protein -> diphosphate + S-farnesyl Ras protein
Inhibitors (-): BMS-214662; L778123; manumycin; R115777 (tipifarnib); SCH66336 (lonafarnib)
Names used: FTase

Nguyen, U.T.; Cramer, J.; Gomis, J.; Reents, R.; Gutierrez-Rodriguez, M.; Goody, R.S.; Alexandrov, K.; Waldmann, H. Exploiting the substrate tolerance of farnesyltransferase for site-selective protein derivatization (2007), Chembiochem, 8, 408-423.
Organisms: Homo sapiens
Substrates and products: AAA-GPP + N-dansyl-GCVLS -> ?; APO-GPP + N-dansyl-GCVLS -> ?; farnesyl diphosphate + protein-cysteine -> diphosphate + S-farnesyl protein (Ftase has an autonomous recognition sequence, referred to as the CAAX box, where C is a cysteine, A is usually an aliphatic amino acid, and X can be a variety of amino acids); HOM-GPP + N-dansyl-GCVLS -> ?; biotin-GPP is not transferred to the peptide substrate to any measurable extent
KM: 0.0000684 mM for APO-GPP (at room temperature); 0.0000886 mM for HOM-GPP (at room temperature); 0.0003703 mM for farnesyl diphosphate (at room temperature); 0.0003976 mM for AAA-GPP (at room temperature)
kcat: 0.02 s-1 for AAA-GPP (at room temperature); 0.042 s-1 for APO-GPP (at room temperature); 0.08 s-1 for HOM-GPP (at room temperature); 0.66 s-1 for farnesyl diphosphate (at room temperature)
Names used: FTase

Equbal, T.; Silakari, O.; Ravikumar, M. Exploring three-dimensional quantitative structural activity relationship (3D-QSAR) analysis of SCH 66336 (Sarasar) analogues of farnesyltransferase inhibitors (2008), Eur. J. Med. Chem., 43, 204-209.
Organisms: Homo sapiens
Substrates and products: farnesyl diphosphate + protein-cysteine -> diphosphate + S-farnesyl protein
Metals and ions: Zn2+ (zinc metalloenzyme)
Inhibitors (-): 4-(3-bromo-8-chloro-6,11-dihydro-5H-benzo[5,6]cyclohepta[1,2-b]pyridin-11-yl)-1-(3-cyclohexylpropanoyl)-N-(pyridin-3-ylmethyl)piperazine-2-carboxamide; 4-(3-bromo-8-chloro-6,11-dihydro-5H-benzo[5,6]cyclohepta[1,2-b]pyridin-11-yl)-1-(4-oxopentanoyl)-N-(pyridin-3-ylmethyl)piperazine-2-carboxamide; 4-(3-bromo-8-chloro-6,11-dihydro-5H-benzo[5,6]cyclohepta[1,2-b]pyridin-11-yl)-1-(5-oxohexanoyl)-N-(pyridin-3-ylmethyl)piperazine-2-carboxamide; 4-(3-bromo-8-chloro-6,11-dihydro-5H-benzo[5,6]cyclohepta[1,2-b]pyridin-11-yl)-1-(6-oxoheptanoyl)-N-(pyridin-3-ylmethyl)piperazine-2-carboxamide; 4-(3-bromo-8-chloro-6,11-dihydro-5H-benzo[5,6]cyclohepta[1,2-b]pyridin-11-yl)-1-(cycloheptylcarbonyl)-N-(pyridin-3-ylmethyl)piperazine-2-carboxamide; 4-(3-bromo-8-chloro-6,11-dihydro-5H-benzo[5,6]cyclohepta[1,2-b]pyridin-11-yl)-1-(cyclopentylcarbonyl)-N-(pyridin-3-ylmethyl)piperazine-2-carboxamide; 4-(3-bromo-8-chloro-6,11-dihydro-5H-benzo[5,6]cyclohepta[1,2-b]pyridin-11-yl)-1-(ethoxyacetyl)-N-(pyridin-3-ylmethyl)piperazine-2-carboxamide; 4-(3-bromo-8-chloro-6,11-dihydro-5H-benzo[5,6]cyclohepta[1,2-b]pyridin-11-yl)-1-hexanoyl-N-(pyridin-3-ylmethyl)piperazine-2-carboxamide; 4-(3-bromo-8-chloro-6,11-dihydro-5H-benzo[5,6]cyclohepta[1,2-b]pyridin-11-yl)-1-pentanoyl-N-(pyridin-3-ylmethyl)piperazine-2-carboxamide; 4-(3-bromo-8-chloro-6,11-dihydro-5H-benzo[5,6]cyclohepta[1,2-b]pyridin-11-yl)-1-pentanoyl-N-pyrazin-2-ylpiperazine-2-carboxamide; 4-(3-bromo-8-chloro-6,11-dihydro-5H-benzo[5,6]cyclohepta[1,2-b]pyridin-11-yl)-1-pentanoyl-N-pyridin-3-ylpiperazine-2-carboxamide; 4-(3-bromo-8-chloro-6,11-dihydro-5H-benzo[5,6]cyclohepta[1,2-b]pyridin-11-yl)-1-[(3,3-dihydroxycyclobutyl)carbonyl]-N-(pyridin-3-ylmethyl)piperazine-2-carboxamide; 4-(3-bromo-8-chloro-6,11-dihydro-5H-benzo[5,6]cyclohepta[1,2-b]pyridin-11-yl)-1-[4-(dimethylamino)-4-oxobutanoyl]-N-(pyridin-3-ylmethyl)piperazine-2-carboxamide; 4-(3-bromo-8-chloro-6,11-dihydro-5H-benzo[5,6]cyclohepta[1,2-b]pyridin-11-yl)-N-(1-oxidopyridin-3-yl)-1-pentanoylpiperazine-2-carboxamide; 4-(3-bromo-8-chloro-6,11-dihydro-5H-benzo[5,6]cyclohepta[1,2-b]pyridin-11-yl)-N-(1H-imidazol-4-ylmethyl)-1-pentanoylpiperazine-2-carboxamide; 4-(3-bromo-8-chloro-6,11-dihydro-5H-benzo[5,6]cyclohepta[1,2-b]pyridin-11-yl)-N-(2,5-dihydro-1H-imidazol-5-ylmethyl)-1-pentanoylpiperazine-2-carboxamide; 4-(3-bromo-8-chloro-6,11-dihydro-5H-benzo[5,6]cyclohepta[1,2-b]pyridin-11-yl)-N-isoxazol-5-yl-1-pentanoylpiperazine-2-carboxamide; 4-(3-bromo-8-chloro-6,11-dihydro-5H-benzo[5,6]cyclohepta[1,2-b]pyridin-11-yl)-N-[2-(1H-imidazol-4-yl)ethyl]-1-pentanoylpiperazine-2-carboxamide; 4-(3-bromo-8-chloro-6,11-dihydro-5H-benzo[5,6]cyclohepta[1,2-b]pyridin-11-yl)-N1-(1-methylethyl)-N2-(pyridin-3-ylmethyl)piperazine-1,2-dicarboxamide; 4-(3-bromo-8-chloro-6,11-dihydro-5H-benzo[5,6]cyclohepta[1,2-b]pyridin-11-yl)-N1-(2-methylpropyl)-N2-(pyridin-3-ylmethyl)piperazine-1,2-dicarboxamide; 4-(3-bromo-8-chloro-6,11-dihydro-5H-benzo[5,6]cyclohepta[1,2-b]pyridin-11-yl)-N1-(cyclohexylmethyl)-N2-(pyridin-3-ylmethyl)piperazine-1,2-dicarboxamide; 4-(3-bromo-8-chloro-6,11-dihydro-5H-benzo[5,6]cyclohepta[1,2-b]pyridin-11-yl)-N1-butyl-N2-(pyridin-3-ylmethyl)piperazine-1,2-dicarboxamide; 4-(3-bromo-8-chloro-6,11-dihydro-5H-benzo[5,6]cyclohepta[1,2-b]pyridin-11-yl)-N1-cycloheptyl-N2-(pyridin-3-ylmethyl)piperazine-1,2-dicarboxamide; 4-(3-bromo-8-chloro-6,11-dihydro-5H-benzo[5,6]cyclohepta[1,2-b]pyridin-11-yl)-N1-cyclohexyl-N2-(pyridin-3-ylmethyl)piperazine-1,2-dicarboxamide; 4-(3-bromo-8-chloro-6,11-dihydro-5H-benzo[5,6]cyclohepta[1,2-b]pyridin-11-yl)-N1-cyclohexyl-N2-[(3,5-dimethylisoxazol-4-yl)methyl]piperazine-1,2-dicarboxamide; 4-(3-bromo-8-chloro-6,11-dihydro-5H-benzo[5,6]cyclohepta[1,2-b]pyridin-11-yl)-N1-cyclohexyl-N2-[2-(1-methyl-1H-imidazol-5-yl)ethyl]piperazine-1,2-dicarboxamide; 4-(3-bromo-8-chloro-6,11-dihydro-5H-benzo[5,6]cyclohepta[1,2-b]pyridin-11-yl)-N1-cyclohexyl-N2-[2-(1H-imidazol-4-yl)ethyl]piperazine-1,2-dicarboxamide; 4-(3-bromo-8-chloro-6,11-dihydro-5H-benzo[5,6]cyclohepta[1,2-b]pyridin-11-yl)-N1-cyclohexyl-N2-[2-(6-methylpyridin-3-yl)ethyl]piperazine-1,2-dicarboxamide
Inhibitors (-): 4-(3-bromo-8-chloro-6,11-dihydro-5H-benzo[5,6]cyclohepta[1,2-b]pyridin-11-yl)-N1-cyclohexyl-N2-[3-(1H-imidazol-4-yl)propyl]piperazine-1,2-dicarboxamide; 4-(3-bromo-8-chloro-6,11-dihydro-5H-benzo[5,6]cyclohepta[1,2-b]pyridin-11-yl)-N1-cyclohexyl-N2-[3-(2-oxopyrrolidin-1-yl)propyl]piperazine-1,2-dicarboxamide; 4-(3-bromo-8-chloro-6,11-dihydro-5H-benzo[5,6]cyclohepta[1,2-b]pyridin-11-yl)-N1-cyclopentyl-N2-(pyridin-3-ylmethyl)piperazine-1,2-dicarboxamide; 4-(3-bromo-8-chloro-6,11-dihydro-5H-benzo[5,6]cyclohepta[1,2-b]pyridin-11-yl)-N1-cyclopropyl-N2-(pyridin-3-ylmethyl)piperazine-1,2-dicarboxamide; 4-(3-bromo-8-chloro-6,11-dihydro-5H-benzo[5,6]cyclohepta[1,2-b]pyridin-11-yl)-N1-propyl-N2-(pyridin-3-ylmethyl)piperazine-1,2-dicarboxamide; 4-(3-bromo-8-chloro-6,11-dihydro-5H-benzo[5,6]cyclohepta[1,2-b]pyridin-11-yl)-N1-tert-butyl-N2-(pyridin-3-ylmethyl)piperazine-1,2-dicarboxamide; 5-[4-(3-bromo-8-chloro-6,11-dihydro-5H-benzo[5,6]cyclohepta[1,2-b]pyridin-11-yl)-2-[(pyridin-3-ylmethyl)carbamoyl]piperazin-1-yl]-5-oxopentyl acetate; SCH66336 (Sarasar); tert-butyl 4-(3-bromo-8-chloro-6,11-dihydro-5H-benzo[5,6]cyclohepta[1,2-b]pyridin-11-yl)-2-[(pyridin-3-ylmethyl)carbamoyl]piperazine-1-carboxylate
Names used: FTase